MNXR177866: 3-oxo-C86-cis-keto-mycolate synthase

Reaction: CO2 + a 3-oxo-C86-cis-keto-mycolate-[pks13] = 2-carboxyl-cerotoyl-pks13 + cis-keto-meroacyl-pks13-ks
Not balanced or not checked.
EC numbers: 2.1.1.-

The same reaction in each source database:
- ModelSEED rxn26718 (3-oxo-C86-cis-keto-mycolate synthase; RXN1G-890.c): 2-carboxyl-cerotoyl-pks13 + cis-keto-meroacyl-pks13-ks = CO2 + 3-oxo-C86-cis-keto-mycolate-pks13
